# Bictegravir Action Pathway (SMP0125910, PW127482)

Organism: Homo sapiens
Category: Metabolite Pathway / Drug Action

## Proteins
Importin subunit alpha-2 (KPNA2, P52292); Importin subunit beta-1 (KPNB1, Q14974); Solute carrier family 22 member 6 (SLC22A6, Q4U2R8)

## Compounds and other labels in the diagram
Inhibition

## Description
Bictegravir is an integrase inhibitor used to treat HIV-1 and HIV-2 infections. Bictegravir is indicated in the management of HIV-1 infection in patients not previously treated with antiretroviral therapy. Additionally, Bictegravir is indicated in the management of HIV-1 infection in patients who are virologically suppressed (HIV-1 RNA <50 c/mL) on a regular antiretroviral regimen for a minimum of three months without a history of failure in treatment and no known factors associated with the resistance to the individual components of the medication. In vitro, bictegravir has shown powerful antiviral activity against HIV-2 and various subtypes of HIV-1. It is used in combination with tenofovir and emtricitabine. Bictegravir is transported into the infected cell then transported into the nucleus via importin nuclear transporter. The viral RNA is injected into the cell then transcribed into viral DNA via reverse transcriptase. It is then transported into the nucleus where it is integrated into the host DNA. Bictegravir inhibits HIV integrase which prevents the viral DNA from being integrated into the host DNA. This prevents viral replication and further progression of the virus. It is used in combination with reverse transcriptase inhibitors which further prevents viral replication and progression of the virus.

## References
PMID 5118987, PMID 28196003, PMID 29126136, PMID 16188882, PMID 7754385, PMID 11735022, PMID 7615630, PMID 7627554, PMID 14702039, PMID 15644426, PMID 17502342, PMID 15914676